Regulon: whia regulon
Species: Bacillus subtilis 168
Database: SubtiWiki
Regulator gene: putative morphogen

Repressed targets (6):
Operon nahA-yvcJ-glmR-whiA-crh-yvcN
  - nahA (BSU_34780), RNA pyrophosphohydrolase: transcription repression
  - yvcJ (BSU_34770), GTPase: transcription repression
  - glmR (BSU_34760), activator of [a protein] activity: transcription repression
  - whiA (BSU_34750), SW.1.1.8 protein: transcription repression
  - crh (BSU_34740), carbon-flux regulating HPr: transcription repression
  - yvcN (BSU_34730), unknown: transcription repression
